Organism: Homo sapiens

Regulation collected from pathway and interaction resources:
- Signalling regulators without a cited paper, each acts on [this complex]: CHAT [CellPhoneDB]

Intercellular roles and location: cell surface, ion channel, plasma membrane, receptor, transmembrane, transporter

Target: CHRNA3+CHRNA5+CHRNB2
Identifier: complex of P17787_P30532_P32297